L-arginine biosynthesis in Prochlorococcus marinus (strain MIT 9515)

Class: Amino-acid biosynthesis

Sub-pathway: L-arginine from L-ornithine and carbamoyl phosphate
Step 2 of 3: Argininosuccinate synthase, gene argG (P9515_18981), UniProt A2BZ94, EC 6.3.4.5
  L-citrulline + L-aspartate + ATP = 2-(N(omega)-L-arginino)succinate + AMP + diphosphate + H(+) [RHEA:10932]
  Location: Cytoplasm
  Evidence for the pathway: by sequence model
Step 3 of 3: Argininosuccinate lyase, gene argH (P9515_00111), UniProt A2BTV0, EC 4.3.2.1
  2-(N(omega)-L-arginino)succinate = fumarate + L-arginine [RHEA:24020]
  Location: Cytoplasm
  Evidence for the pathway: by sequence model

Sub-pathway: N(2)-acetyl-L-ornithine from L-glutamate
Step 2 of 4: Acetylglutamate kinase, gene argB (P9515_05631), UniProt A2BVG1, EC 2.7.2.8
  N-acetyl-L-glutamate + ATP = N-acetyl-L-glutamyl 5-phosphate + ADP [RHEA:14629]
  Location: Cytoplasm
  Evidence for the pathway: by sequence model
Step 3 of 4: N-acetyl-gamma-glutamyl-phosphate reductase, gene argC (P9515_09741), UniProt A2BWM0, EC 1.2.1.38
  N-acetyl-L-glutamate 5-semialdehyde + phosphate + NADP(+) = N-acetyl-L-glutamyl 5-phosphate + NADPH + H(+) [RHEA:21588]
  Location: Cytoplasm
  Function: Catalyzes the NADPH-dependent reduction of N-acetyl-5-glutamyl phosphate to yield N-acetyl-L-glutamate 5-semialdehyde.
  Evidence for the pathway: by sequence model
